# salmonella plasmid virulence protein B
KEGG ortholog K15366
Symbol: spvB

## Pathways
  Salmonella infection (map05132)

## References
  Ibarra JA and Steele-Mortimer O. Salmonella--the ultimate insider. Salmonella virulence factors that modulate intracellular survival. Cell Microbiol 11:1579-86 (2009) doi:10.1111/j.1462-5822.2009.01368.x
  Bakowski MA et al. Salmonella-containing vacuoles: directing traffic and nesting to grow. Traffic 9:2022-31 (2008) doi:10.1111/j.1600-0854.2008.00827.x
  Kappeli R et al. Roles of spvB and spvC in S. Typhimurium colitis via the alternative pathway. Int J Med Microbiol 301:117-24 (2011) doi:10.1016/j.ijmm.2010.08.017
